1-palmitoyl-2-oleoyl-sn-glycerol
Mus musculus, Comparative Toxicogenomics Database, MeSH C083975

Interactions in context:
- LIPC gene mutant form results in decreased abundance of 1-palmitoyl-2-oleoyl-sn-glycerol (PMID 24777581)
- LIPG gene mutant form results in decreased abundance of 1-palmitoyl-2-oleoyl-sn-glycerol (PMID 24777581)
